4,5,6,7-Tetrahydroindol-4-Ones as a Valuable Starting Point for the Synthesis of Polyheterocyclic Structures
PMC8348459
